# hydrogen cyanide synthase HcnA (hcnA, PA2193)

Organism: Pseudomonas aeruginosa PAO1
Location: Unknown
General function: metabolic process
Specific function: electron carrier activity, iron-sulfur cluster binding

## Gene Ontology
Function: electron carrier activity; iron-sulfur cluster binding
Process: metabolic process